EC 3.5.1.2: glutaminase (part 1 of 2)

Reaction catalysed:
- L-glutamine + H2O = L-glutamate + NH4(+)
Other names: L-glutamine amidohydrolase
Class: Hydrolases (EC 3.-.-.-) > Acting on carbon-nitrogen bonds, other than peptide bonds (EC 3.5.-.-) > In linear amides (EC 3.5.1.-)
Rhea reactions: L-glutamine + H2O = L-glutamate + NH4(+) (RHEA:15889)
Cofactors recorded on its proteins: Mg(2+) (11), Mn(2+) (11), Zn(2+) (7)
Pathways recorded on its proteins:
- Amino-acid biosynthesis; L-histidine biosynthesis; L-histidine from 5-phospho-alpha-D-ribose 1-diphosphate (274)
- Cofactor biosynthesis; pyridoxal 5'-phosphate biosynthesis (251)
- Purine metabolism; IMP biosynthesis via de novo pathway; 5-amino-1-(5-phospho-D-ribosyl)imidazole from N(2)-formyl-N(1)-(5-phospho-D-ribosyl)glycinamide (180)
- Pyrimidine metabolism; UMP biosynthesis via de novo pathway; (S)-dihydroorotate from bicarbonate (29)
- Amino-acid biosynthesis; L-asparagine biosynthesis; L-asparagine from L-aspartate (L-Gln route) (8)
- Cell wall biogenesis; peptidoglycan biosynthesis (3)

Swiss-Prot proteins (1521 in 807 organisms):
- Acaryochloris marina (strain MBIC 11017): gatA (B0C269), glsA (B0C9Y4), hisH (B0BYP8), purQ (B0C7S1)
- Acidobacterium capsulatum (strain ATCC 51196 / DSM 11244 / BCRC 80197 / JCM 7670 / NBRC 15755 / NCIMB 13165 / 161): gatA (C1F857)
- Acidothermus cellulolyticus (strain ATCC 43068 / DSM 8971 / 11B): gatA (A0LSR0), pdxT (A0LUK9)
- Acinetobacter baumannii (strain AB0057): gatA (B7I7N2)
- Acinetobacter baumannii (strain AB307-0294): gatA (B7GXC5)
- Acinetobacter baumannii (strain ACICU): gatA (B2HY00)
- Acinetobacter baumannii (strain ATCC 17978 / DSM 105126 / CIP 53.77 / LMG 1025 / NCDC KC755 / 5377): gatA (A3M8F1)
- Acinetobacter baumannii (strain AYE): gatA (B0VEN3)
- Acinetobacter baumannii (strain SDF): gatA (B0VS13)
- Acinetobacter baylyi (strain ATCC 33305 / BD413 / ADP1): gatA (Q6FDY3), hisH (Q6F7A7)
- Actinobacillus pleuropneumoniae serotype 3 (strain JL03): pdxT (B0BUD1)
- Actinobacillus pleuropneumoniae serotype 5b (strain L20): pdxT (A3MZT9)
- Actinobacillus pleuropneumoniae serotype 7 (strain AP76): pdxT (B3GXB7)
- Aedes aegypti (Yellowfever mosquito) (Culex aegypti): GatA (Q17H91)
- Aeromonas hydrophila subsp. hydrophila (strain ATCC 7966 / DSM 30187 / BCRC 13018 / CCUG 14551 / JCM 1027 / KCTC 2358 / NCIMB 9240 / NCTC 8049): glsA (A0KNV3)
- Aeromonas salmonicida (strain A449): glsA (A4SJB3)
- Aeropyrum pernix (strain ATCC 700893 / DSM 11879 / JCM 9820 / NBRC 100138 / K1): gatA (Q9YB80), pdxT (Q9YFK4)
- Afipia carboxidovorans (strain ATCC 49405 / DSM 1227 / KCTC 32145 / OM5) (Oligotropha carboxidovorans): gatA (B6JFW2)
- Agathobacter rectalis (strain ATCC 33656 / DSM 3377 / JCM 17463 / KCTC 5835 / VPI 0990) (Eubacterium rectale): gatA (C4ZHB9)
- Agrobacterium fabrum (strain C58 / ATCC 33970) (Agrobacterium tumefaciens (strain C58)): gatA (Q8UFS8), glsA (Q8UEA1), hisH (P58788)
- Ajellomyces capsulatus (strain G186AR / H82 / ATCC MYA-2454 / RMSCC 2432) (Darling's disease fungus) (Histoplasma capsulatum): HCBG_08377 (C0NYZ7)
- Akkermansia muciniphila (strain ATCC BAA-835 / DSM 22959 / JCM 33894 / BCRC 81048 / CCUG 64013 / CIP 107961 / Muc): gatA (B2UMP4), glsA (B2UL96)
- Albidiferax ferrireducens (strain ATCC BAA-621 / DSM 15236 / T118) (Rhodoferax ferrireducens): gatA (Q21RH9)
- Alcanivorax borkumensis (strain ATCC 700651 / DSM 11573 / NCIMB 13689 / SK2): gatA (Q0VS72)
- Aliarcobacter butzleri (strain RM4018) (Arcobacter butzleri): gatA (A8ETK8), glsA (A8EX66)
- Aliivibrio fischeri (strain ATCC 700601 / ES114) (Vibrio fischeri): glsA (Q5E7S8), hisH (Q5E635)
- Aliivibrio fischeri (strain MJ11) (Vibrio fischeri): glsA (B5F9R6)
- Aliivibrio salmonicida (strain LFI1238) (Vibrio salmonicida (strain LFI1238)): glsA (B6EMU2)
- Alkalilimnicola ehrlichii (strain ATCC BAA-1101 / DSM 17681 / MLHE-1): gatA (Q0ACB5)
- Alkaliphilus metalliredigens (strain QYMF): gatA (A6TTJ8), glsA (A6TU96), purQ (A6TLS2)
- Alkaliphilus oremlandii (strain OhILAs) (Clostridium oremlandii (strain OhILAs)): glsA (A8MIB3)
- Anaeromyxobacter dehalogenans (strain 2CP-C): gatA (Q2IH94), purQ (Q2IG97)
- Anaeromyxobacter dehalogenans (strain ATCC BAA-258 / DSM 21875 / 2CP-1): gatA (B8JBQ1)
- Anaeromyxobacter sp. (strain K): gatA (B4UIV1)
- Anaplasma marginale (strain Florida): gatA (B9KIR2)
- Anaplasma marginale (strain St. Maries): gatA (Q5PAL2)
- Anaplasma phagocytophilum (strain HZ): gatA (Q2GJX4)
- Anopheles gambiae (African malaria mosquito): GatA (Q7QH64)
- Anoxybacillus flavithermus (strain DSM 21510 / WK1): gatA (B7GFW3), pdxT (B7GFL9), purQ (B7GFT7)
- Aquifex aeolicus (strain VF5): gatA (O66610), hisH (O66943), purQ (O67190)
- Arabidopsis thaliana (Mouse-ear cress): GATA (Q9LI77), HISN4 (Q9SZ30), PDX2 (Q8LAD0)
- Archaeoglobus fulgidus (strain ATCC 49558 / DSM 4304 / JCM 9628 / NBRC 100126 / VC-16): gatA (O27955), hisH (O28019), pdxT (O29741), purQ (O29008)
- Aromatoleum aromaticum (strain DSM 19018 / LMG 30748 / EbN1) (Azoarcus sp. (strain EbN1)): gatA (Q5P4D0), hisH (Q5P793)
- Arthrobacter sp. (strain FB24): pdxT (A0JXB5)
- Aspergillus fumigatus (strain ATCC MYA-4609 / CBS 101355 / FGSC A1100 / Af293) (Neosartorya fumigata): AFUA_3G04130 (Q4WEY4)
- Aspergillus nidulans (strain FGSC A4 / ATCC 38163 / CBS 112.46 / NRRL 194 / M139) (Emericella nidulans): AN9400 (Q5AQN0), hisHF (Q9P4P9), pyrABCN (O93937)
- Aspergillus oryzae (strain ATCC 42149 / RIB 40) (Yellow koji mold): gtaA (Q2U4L7)
- Azoarcus olearius: gatA (A1K1T5)
- Azobacteroides pseudotrichonymphae genomovar. CFP2: pdxT (B6YQU3)
- Azorhizobium caulinodans (strain ATCC 43989 / DSM 5975 / JCM 20966 / LMG 6465 / NBRC 14845 / NCIMB 13405 / ORS 571): gatA (A8I9X6), glsA (A8IEU9)
- Azospirillum brasilense: hisH (P18785)
- Azotobacter vinelandii (strain DJ / ATCC BAA-1303): gatA (C1DQ37)
- Bacillus anthracis: gatA (Q81ZE8), glsA1 (Q81YY0), glsA2 (Q81NN0), hisH (Q81T60), pdxT (Q81W26), purQ (Q81ZH3)
- Bacillus anthracis (strain A0248): gatA (C3PBQ4), hisH (C3P504), pdxT (C3P8Q4), purQ (C3PBM9)
- Bacillus anthracis (strain CDC 684 / NRRL 3495): gatA (C3L559), hisH (C3L9P9), pdxT (C3LIY8), purQ (C3L531)
- Bacillus cereus (strain 03BB102): gatA (C1EV88), glsA (C1EWD5), hisH (C1EMQ5), pdxT (C1ES18), purQ (C1EV62)
- Bacillus cereus (strain AH187): gatA (B7HSY0), hisH (B7HKD2), pdxT (B7HPS7), purQ (B7HS31)
- Bacillus cereus (strain AH820): gatA (B7JMB2), hisH (B7JFZ3), pdxT (B7JJC7), purQ (B7JM84)
- Bacillus cereus (strain ATCC 10987 / NRS 248): gatA (Q73EK8), glsA (Q73E07), hisH (P61778), pdxT (Q73FJ4), purQ (Q73EN6)
- Bacillus cereus (strain ATCC 14579 / DSM 31 / CCUG 7414 / JCM 2152 / NBRC 15305 / NCIMB 9373 / NCTC 2599 / NRRL B-3711): gatA (Q81IN3), glsA1 (Q81IB3), glsA2 (Q81BN7), hisH (Q81G04), pdxT (Q81JC5), purQ (Q81IQ4)
- Bacillus cereus (strain B4264): gatA (B7H4W2), hisH (B7HHG3), pdxT (B7HII4), purQ (B7H4T5)
- Bacillus cereus (strain G9842): gatA (B7IUX9), hisH (B7INA1), pdxT (B7IS30), purQ (B7IUV2)
- Bacillus cereus (strain Q1): gatA (B9J1N0), hisH (B9IUZ8), pdxT (B9IYH9), purQ (B9J1K4)
- Bacillus cereus (strain ZK / E33L): gatA (Q63GR0), hisH (Q63DX0), pdxT (Q63HF7), purQ (Q63GT4)
- Bacillus cytotoxicus (strain DSM 22905 / CIP 110041 / 391-98 / NVH 391-98): gatA (A7GKK3), glsA (A7GKX3), hisH (A7GMU8), pdxT (A7GJS9), purQ (A7GKH7)
- Bacillus licheniformis (strain ATCC 14580 / DSM 13 / JCM 2505 / CCUG 7422 / NBRC 12200 / NCIMB 9375 / NCTC 10341 / NRRL NRS-1264 / Gibson 46): gatA (Q65MP8), hisH (Q65EG1), pdxT (Q65PL1), purQ (Q65MS9)
- Bacillus mycoides (strain KBAB4) (Bacillus weihenstephanensis): gatA (A9VRH7), glsA (A9VSP6), hisH (A9VLH5), pdxT (A9VMA0), purQ (A9VRF0)
- Bacillus pumilus (strain SAFR-032): gatA (A8FAS0), hisH (A8FHR1), pdxT (A8FAD6), purQ (A8FAM6)
- Bacillus subtilis (strain 168): gatA (O06491), glsA1 (O31465), glsA2 (O07637), hisH (O34565), pdxT (P37528), purQ (P12041)
- Bacillus thuringiensis (strain Al Hakam): gatA (A0R921), hisH (A0RBM0), pdxT (A0R890), purQ (A0R8Z5)
- Bacillus thuringiensis subsp. konkukian (strain 97-27): gatA (Q6HP81), hisH (Q6HLE5), pdxT (Q6HQ04), purQ (Q6HPA5)
- Bacillus velezensis (strain DSM 23117 / BGSC 10A6 / LMG 26770 / FZB42) (Bacillus amyloliquefaciens subsp. plantarum): gatA (A7Z267), hisH (A7Z964), pdxT (A7Z0D4), purQ (A7Z248)
- Bacteroides fragilis (strain ATCC 25285 / DSM 2151 / CCUG 4856 / JCM 11019 / LMG 10263 / NCTC 9343 / Onslow / VPI 2553 / EN-2): glsA (Q5LI65), hisH (Q5LBD5)
- Bacteroides fragilis (strain YCH46): glsA (Q64Z72), hisH (Q64RT0)
- Bacteroides thetaiotaomicron (strain ATCC 29148 / DSM 2079 / JCM 5827 / CCUG 10774 / NCTC 10582 / VPI-5482 / E50): glsA (Q8A4M8), hisH (Q8A7Z4)
- Bartonella bacilliformis (strain ATCC 35685 / KC583 / Herrer 020/F12,63): gatA (A1UT20)
- Bartonella henselae (strain ATCC 49882 / DSM 28221 / CCUG 30454 / Houston 1) (Rochalimaea henselae): gatA (Q6G3E9), purQ (Q6G336)
- Bartonella quintana (strain Toulouse) (Rochalimaea quintana): gatA (Q6FZS9), purQ (Q6FZJ0)
- Bartonella tribocorum (strain DSM 28219 / CCUG 45778 / CIP 105476 / IBS 506): gatA (A9IU58)
- Bdellovibrio bacteriovorus (strain ATCC 15356 / DSM 50701 / NCIMB 9529 / HD100): gatA (Q6MRL7), hisH (P60597)
- Beijerinckia indica subsp. indica (strain ATCC 9039 / DSM 1715 / NCIMB 8712): gatA (B2IEA4)
- Bifidobacterium adolescentis (strain ATCC 15703 / DSM 20083 / NCTC 11814 / E194a): pdxT (A1A3A4)
- Bifidobacterium longum (strain DJO10A): gatA (B3DU32)
- Bifidobacterium longum (strain NCC 2705): gatA (Q8G768), hisH (Q8G4S6), pdxT (Q8G575)
- Bifidobacterium longum subsp. infantis (strain ATCC 15697 / DSM 20088 / JCM 1222 / NCTC 11817 / S12): gatA (B7GTU6)
- Blochmanniella floridana: hisH (Q7VQW7)
- Blochmanniella pennsylvanica (strain BPEN): hisH (Q492K0)
- Bordetella avium (strain 197N): gatA (Q2KU72), glsA (Q2KVV8)
- Bordetella bronchiseptica (strain ATCC BAA-588 / NCTC 13252 / RB50) (Alcaligenes bronchisepticus): gatA (Q7WEV1), hisH (Q7WDY1)
- Bordetella parapertussis (strain 12822 / ATCC BAA-587 / NCTC 13253): gatA (Q7W3H7), hisH (Q7W2Y1)
- Bordetella pertussis (strain Tohama I / ATCC BAA-589 / NCTC 13251): gatA (Q7VSN2), hisH (Q7VSY8)
- Bordetella petrii (strain ATCC BAA-461 / DSM 12804 / CCUG 43448 / CIP 107267 / Se-1111R): gatA (A9I0H5)
- Borrelia garinii subsp. bavariensis (strain ATCC BAA-2496 / DSM 23469 / PBi) (Borreliella bavariensis): gatA (Q661S5)
- Borreliella afzelii (strain PKo) (Borrelia afzelii): gatA (Q0SNH0)
- Borreliella burgdorferi (strain ATCC 35210 / DSM 4680 / CIP 102532 / B31) (Borrelia burgdorferi): gatA (O51317)
- Bos taurus (Bovine): ASNS (Q1LZA3), QRSL1 (Q29RP9)
- Brachyspira hyodysenteriae (strain ATCC 49526 / WA1): gatA (C0R074)
- Bradyrhizobium diazoefficiens (strain JCM 10833 / BCRC 13528 / IAM 13628 / NBRC 14792 / USDA 110): gatA (Q89K29), glsA1 (Q89NA7), glsA2 (Q89KV2), hisH (Q89WM6), purQ (Q89IB6)
- Bradyrhizobium sp. (strain BTAi1 / ATCC BAA-1182): gatA (A5EKP4)
- Bradyrhizobium sp. (strain ORS 278): gatA (A4YWF1)
- Brevibacillus brevis (strain 47 / JCM 6285 / NBRC 100599): gatA (C0Z4E4), pdxT (C0ZH53), purQ (C0ZKC5)
- Brucella abortus (strain 2308): gatA (Q2YKL3), glsA (Q2YK17), hisH (Q2YQZ0), purQ (Q2YNG3)
- Brucella abortus (strain S19): gatA (B2SB62), glsA (B2SBQ3)
- Brucella abortus biovar 1 (strain 9-941): gatA (Q577Z3), glsA (Q577F0), hisH (Q57AH5), purQ (Q57DR5)
- Brucella anthropi (strain ATCC 49188 / DSM 6882 / CCUG 24695 / JCM 21032 / LMG 3331 / NBRC 15819 / NCTC 12168 / Alc 37) (Ochrobactrum anthropi): gatA (A6X562)
- Brucella canis (strain ATCC 23365 / NCTC 10854 / RM-666): gatA (A9MBN4), glsA (A9ME88)
- Brucella melitensis biotype 1 (strain ATCC 23456 / CCUG 17765 / NCTC 10094 / 16M): gatA (Q8YC57), hisH (Q8YE35), purQ (Q8YGN4)
- Brucella melitensis biotype 2 (strain ATCC 23457): gatA (C0RLB5)
- Brucella ovis (strain ATCC 25840 / 63/290 / NCTC 10512): gatA (A5VUS6)
- Brucella suis (strain ATCC 23445 / NCTC 10510): gatA (A9WYR3), glsA (A9WY35)
- Brucella suis biovar 1 (strain 1330): gatA (Q8FW67), glsA (Q8FWV5), hisH (Q8FY09), purQ (Q8G180)
- Buchnera aphidicola subsp. Acyrthosiphon pisum (strain APS) (Acyrthosiphon pisum symbiotic bacterium): hisH (P57204)
- Buchnera aphidicola subsp. Baizongia pistaciae (strain Bp): hisH (P59501)
- Buchnera aphidicola subsp. Diuraphis noxia: hisH (Q84I56)
- Buchnera aphidicola subsp. Melaphis rhois: hisH (Q84I55)
- Buchnera aphidicola subsp. Schizaphis graminum (strain Sg): hisH (Q9ZHE3)
- Buchnera aphidicola subsp. Schlechtendalia chinensis: hisH (Q84I54)
- Burkholderia ambifaria (strain ATCC BAA-244 / DSM 16087 / CCUG 44356 / LMG 19182 / AMMD) (Burkholderia cepacia (strain AMMD)): gatA (Q0BAV4)
- Burkholderia ambifaria (strain MC40-6): gatA (B1YPV8)
- Burkholderia cenocepacia (strain ATCC BAA-245 / DSM 16553 / LMG 16656 / NCTC 13227 / J2315 / CF5610) (Burkholderia cepacia (strain J2315)): gatA (B4E7X6)
- Burkholderia cenocepacia (strain HI2424): gatA (A0KBH9)
- Burkholderia lata (strain ATCC 17760 / DSM 23089 / LMG 22485 / NCIMB 9086 / R18194 / 383): gatA (Q39BW3), hisH (Q39K87)
- Burkholderia mallei (strain ATCC 23344): gatA (Q62MR4), hisH (Q62GE3)
- Burkholderia mallei (strain NCTC 10229): gatA (A2S8I9)
- Burkholderia mallei (strain NCTC 10247): gatA (A3MNR6)
- Burkholderia mallei (strain SAVP1): gatA (A1V776)
- Burkholderia multivorans (strain ATCC 17616 / 249): gatA (A9AC51), hisH (Q845U9)
- Burkholderia orbicola (strain AU 1054): gatA (Q1BSL2)
- Burkholderia orbicola (strain MC0-3): gatA (B1K0H7)
- Burkholderia pseudomallei (strain 1106a): gatA (A3NQ45)
- Burkholderia pseudomallei (strain 1710b): gatA (Q3JXC1), hisH (Q3JN00)
- Burkholderia pseudomallei (strain 668): gatA (A3N4F4)
- Burkholderia pseudomallei (strain K96243): gatA (Q63YJ9), hisH (Q63Q90)
- Burkholderia thailandensis (strain ATCC 700388 / DSM 13276 / CCUG 48851 / CIP 106301 / E264): gatA (Q2T293)
- Burkholderia vietnamiensis (strain G4 / LMG 22486) (Burkholderia cepacia (strain R1808)): gatA (A4JIT0)
- Caenorhabditis elegans: glna-2 (Q19013), glna-3 (Q93650), pyr-1 (Q18990)
- Caldanaerobacter subterraneus subsp. tengcongensis (strain DSM 15242 / JCM 11007 / NBRC 100824 / MB4) (Thermoanaerobacter tengcongensis): gatA (Q8RC40), hisH (Q8R883), pdxT (Q8RBJ4), purQ (Q8RBK6)
- Caldicellulosiruptor bescii (strain ATCC BAA-1888 / DSM 6725 / KCTC 15123 / Z-1320) (Anaerocellum thermophilum): pdxT (B9MKY8)
- Caldicellulosiruptor saccharolyticus (strain ATCC 43494 / DSM 8903 / Tp8T 6331): pdxT (A4XIB6)
- Caldivirga maquilingensis (strain ATCC 700844 / DSM 13496 / JCM 10307 / IC-167): pdxT (A8MAY1)
- Campylobacter concisus (strain 13826): gatA (A8Z6P5)
- Campylobacter curvus (strain 525.92): gatA (A7GX27)
- Campylobacter fetus subsp. fetus (strain 82-40): gatA (A0RNK4)
- Campylobacter hominis (strain ATCC BAA-381 / DSM 21671 / CCUG 45161 / LMG 19568 / NCTC 13146 / CH001A): gatA (A7I1S8)
- Campylobacter jejuni (strain RM1221): gatA (Q5HU43), hisH1 (Q5HT90), hisH2 (Q5HSJ1)
- Campylobacter jejuni subsp. doylei (strain ATCC BAA-1458 / RM4099 / 269.97): gatA (A7H2U1)
- Campylobacter jejuni subsp. jejuni serotype O:2 (strain ATCC 700819 / NCTC 11168): gatA (Q9PNN2), hisH1 (Q0P8U2), hisH2 (Q9PM75), purQ (Q9PHZ7)
- Campylobacter jejuni subsp. jejuni serotype O:23/36 (strain 81-176): gatA (A1W048), hisH1 (A1W0U9)
- Campylobacter jejuni subsp. jejuni serotype O:6 (strain 81116 / NCTC 11828): gatA (A8FMB2)
- Campylobacter lari (strain RM2100 / D67 / ATCC BAA-1060): gatA (B9KD43)
- Candida albicans (strain SC5314 / ATCC MYA-2876) (Yeast): HER2 (Q5AK64)
- Candida albicans (strain WO-1) (Yeast): HER2 (C4YRY0)
- Canis lupus familiaris (Dog) (Canis familiaris): QRSL1 (E2QUD0)
- Carboxydothermus hydrogenoformans (strain ATCC BAA-161 / DSM 6008 / Z-2901): gatA (Q3AD36), hisH (Q3AD50), pdxT (Q3A8Q0), purQ (Q3AD65)
- Caulobacter sp. (strain K31): gatA (B0T193)
- Caulobacter vibrioides (strain ATCC 19089 / CIP 103742 / CB 15) (Caulobacter crescentus): gatA (Q9A5L0), glsA (Q9ABF2), hisH (Q9A231), purQ (Q9A5F3)
- Caulobacter vibrioides (strain NA1000 / CB15N) (Caulobacter crescentus): gatA (B8GZJ5), glsA (B8GYE8)
- Cellvibrio japonicus (strain Ueda107) (Pseudomonas fluorescens subsp. cellulosa): gatA (B3PC08)
- Cenarchaeum symbiosum (strain A): gatA (A0RU64), pdxT (A0RTP4)
- Cereibacter sphaeroides (strain ATCC 17023 / DSM 158 / JCM 6121 / CCUG 31486 / LMG 2827 / NBRC 12203 / NCIMB 8253 / ATH 2.4.1.) (Rhodobacter sphaeroides): gatA (Q3J459), hisH (O33565), purQ (Q3J4K2)
- Cereibacter sphaeroides (strain ATCC 17025 / ATH 2.4.3) (Rhodobacter sphaeroides): gatA (A4WUQ2)
- Cereibacter sphaeroides (strain ATCC 17029 / ATH 2.4.9) (Rhodobacter sphaeroides): gatA (A3PI90)
- Cereibacter sphaeroides (strain KD131 / KCTC 12085) (Rhodobacter sphaeroides): gatA (B9KPF8)
- Chelativorans sp. (strain BNC1): gatA (Q11IL4), purQ (Q11IV0)
- Chlamydia abortus (strain DSM 27085 / S26/3) (Chlamydophila abortus): gatA (Q5L6I9)
- Chlamydia felis (strain Fe/C-56) (Chlamydophila felis): gatA (Q253Q1)
- Chlamydia muridarum (strain MoPn / Nigg): gatA (Q9PL37)
- Chlamydia pneumoniae (Chlamydophila pneumoniae): gatA (Q9Z9G7)
- Chlamydia trachomatis serovar A (strain ATCC VR-571B / DSM 19440 / HAR-13): gatA (Q3KN19)
- Chlamydia trachomatis serovar D (strain ATCC VR-885 / DSM 19411 / UW-3/Cx): gatA (O84006)
- Chlamydia trachomatis serovar L2 (strain ATCC VR-902B / DSM 19102 / 434/Bu): gatA (B0B9B0)
- Chlamydia trachomatis serovar L2b (strain UCH-1/proctitis): gatA (B0BAY9)
- Chlorobaculum parvum (strain DSM 263 / NCIMB 8327) (Chlorobium vibrioforme subsp. thiosulfatophilum): gatA (B3QQF5), purQ (B3QMT1)
- Chlorobaculum tepidum (strain ATCC 49652 / DSM 12025 / NBRC 103806 / TLS) (Chlorobium tepidum): gatA (Q8KFQ4), hisH (Q8KF56), purQ (Q8KCS5)
- Chlorobium chlorochromatii (strain CaD3): gatA (Q3ATD7), hisH (Q3AT63), purQ (Q3AS25)
- Chlorobium limicola (strain DSM 245 / NBRC 103803 / 6330): gatA (B3EFE2)
- Chlorobium luteolum (strain DSM 273 / BCRC 81028 / 2530) (Pelodictyon luteolum): gatA (Q3B228), hisH (Q3B286), purQ (Q3B397)
- Chlorobium phaeobacteroides (strain BS1): gatA (B3EM22)
- Chlorobium phaeobacteroides (strain DSM 266 / SMG 266 / 2430): gatA (A1BDI1)
- Chlorobium phaeovibrioides (strain DSM 265 / 1930) (Prosthecochloris vibrioformis (strain DSM 265)): gatA (A4SGD2)
- Chloroflexus aggregans (strain MD-66 / DSM 9485): gatA (B8G974), hisH (B8G9S3), pdxT (B8G664)
- Chloroflexus aurantiacus (strain ATCC 29364 / DSM 637 / Y-400-fl): gatA (B9LER8), hisH (B9LI74), pdxT (B9LIK4)
- Chloroflexus aurantiacus (strain ATCC 29366 / DSM 635 / J-10-fl): gatA (A9WCD8), hisH (A9WD25), pdxT (A9WFU0)
- Chloroherpeton thalassium (strain ATCC 35110 / GB-78): gatA (B3QYQ7)
- Christiangramia forsetii (strain DSM 17595 / CGMCC 1.15422 / KT0803) (Gramella forsetii): glsA (A0M4Z1)
- Chromobacterium violaceum (strain ATCC 12472 / DSM 30191 / JCM 1249 / CCUG 213 / NBRC 12614 / NCIMB 9131 / NCTC 9757 / MK): gatA (Q7NPY7), glsA (Q7NQH9), hisH (Q7P0F1)
- Chromohalobacter israelensis (strain ATCC BAA-138 / DSM 3043 / CIP 106854 / NCIMB 13768 / 1H11) (Chromohalobacter salexigens): gatA (Q1QVB5)
- Citrifermentans bemidjiense (strain ATCC BAA-1014 / DSM 16622 / JCM 12645 / Bem) (Geobacter bemidjiensis): gatA (B5ED19)
- Citrobacter koseri (strain ATCC BAA-895 / CDC 4225-83 / SGSC4696): glsA (A8AGR2)
- Clavibacter michiganensis subsp. michiganensis (strain NCPPB 382): glsA (A5CLW1), pdxT (A5CS10)
- Clavibacter sepedonicus (Clavibacter michiganensis subsp. sepedonicus): pdxT (B0REB6)
- Clostridioides difficile (strain 630) (Peptoclostridium difficile): glsA (Q189A6)
- Clostridium acetobutylicum (strain ATCC 824 / DSM 792 / JCM 1419 / IAM 19013 / LMG 5710 / NBRC 13948 / NRRL B-527 / VKM B-1787 / 2291 / W): gatA1 (Q97FQ7), gatA2 (Q97EX8), hisH (Q97KI0), pdxT (Q97LG6)
- Clostridium beijerinckii (strain ATCC 51743 / NCIMB 8052) (Clostridium acetobutylicum): pdxT (A6M3G5)
- Clostridium botulinum (strain 657 / Type Ba4): gatA (C3KU97), glsA (C3L2L2)
- Clostridium botulinum (strain ATCC 19397 / Type A): gatA (A7FYL3), glsA (A7FX54)
- Clostridium botulinum (strain Alaska E43 / Type E3): gatA (B2UZ26)
- Clostridium botulinum (strain Eklund 17B / Type B): gatA (B2TIZ9)
- Clostridium botulinum (strain Hall / ATCC 3502 / NCTC 13319 / Type A): gatA (A5I6Z3), glsA (A5I5P4)
- Clostridium botulinum (strain Kyoto / Type A2): gatA (C1FLD9), glsA (C1FUY9)
- Clostridium botulinum (strain Langeland / NCTC 10281 / Type F): gatA (A7GIK2), glsA (A7GH26)
- Clostridium botulinum (strain Loch Maree / Type A3): gatA (B1L1G9), glsA (B1KYY3), pdxT (B1KYX4)
- Clostridium botulinum (strain Okra / Type B1): gatA (B1INF7), glsA (B1IKM0)
- Clostridium kluyveri (strain ATCC 8527 / DSM 555 / NBRC 12016 / NCIMB 10680 / K1): pdxT (A5MZY0)
- Clostridium kluyveri (strain NBRC 12016): gatA (B9DWL8), pdxT (B9E3V5)
- Clostridium novyi (strain NT): gatA (A0Q2Q0)
- Clostridium perfringens (strain 13 / Type A): glsA1 (Q8XMU7), glsA2 (Q8XIW8)
- Clostridium tetani (strain Massachusetts / E88): gatA (Q891I1), glsA (Q898A3)
- Coccidioides posadasii (strain C735) (Valley fever fungus): CPC735_061260 (C5P3I5)
- Colwellia psychrerythraea (strain 34H / ATCC BAA-681) (Vibrio psychroerythus): glsA (Q47UZ9), hisH (Q47XB5)
- Coprinopsis cinerea (strain Okayama-7 / 130 / ATCC MYA-4618 / FGSC 9003) (Inky cap fungus) (Hormographiella aspergillata): CC1G_00798 (A8N8S3)
- Corynebacterium ammoniagenes (Brevibacterium ammoniagenes): purQ (Q9RHX0)
- Corynebacterium diphtheriae (strain ATCC 700971 / NCTC 13129 / Biotype gravis): gatA (Q6NHQ1), hisH (P60598), pdxT (Q6NK10)
- Corynebacterium efficiens (strain DSM 44549 / YS-314 / AJ 12310 / JCM 11189 / NBRC 100395): gatA (Q8FPZ0), glsA (Q8FMX4), hisH (Q8FNZ6), purQ (Q8FMM2)
- Corynebacterium glutamicum (strain ATCC 13032 / DSM 20300 / JCM 1318 / BCRC 11384 / CCUG 27702 / LMG 3730 / NBRC 12168 / NCIMB 10025 / NRRL B-2784 / 534): gatA (Q8NR17), glsA (Q8NMT3), hisH (O69043), pdxT (Q8NS90), purQ (Q8NMI4)
- Corynebacterium glutamicum (strain R): gatA (A4QDK8), pdxT (A4QCC4)
- Corynebacterium jeikeium (strain K411): gatA (Q4JUM4), hisH (Q4JW55), pdxT (Q4JVD5), purQ (Q4JXF1)
- Coxiella burnetii (strain CbuG_Q212) (Coxiella burnetii (strain Q212)): gatA (B6IZ25)
- Coxiella burnetii (strain CbuK_Q154) (Coxiella burnetii (strain Q154)): gatA (B6J4H5)
- Coxiella burnetii (strain Dugway 5J108-111): gatA (A9KBI0)
- Coxiella burnetii (strain RSA 331 / Henzerling II): gatA (A9N8Z4)
- Coxiella burnetii (strain RSA 493 / Nine Mile phase I): gatA (Q83BM9)
- Cricetulus griseus (Chinese hamster) (Cricetulus barabensis griseus): ASNS (P19891)
- Crocosphaera subtropica (strain ATCC 51142 / BH68) (Cyanothece sp. (strain ATCC 51142)): gatA (B1WYP3)
- Cronobacter sakazakii (strain ATCC BAA-894) (Enterobacter sakazakii): glsA (A7MPS3)
- Culex quinquefasciatus (Southern house mosquito) (Culex pungens): GatA (B0WAE3)
- Cupriavidus metallidurans (strain ATCC 43123 / DSM 2839 / NBRC 102507 / CH34) (Ralstonia metallidurans): gatA (Q1LSE1)
- Cupriavidus necator (strain ATCC 17699 / DSM 428 / KCTC 22496 / NCIMB 10442 / H16 / Stanier 337) (Ralstonia eutropha): gatA (Q0KFF8)
- Cupriavidus pinatubonensis (strain JMP 134 / LMG 1197) (Cupriavidus necator (strain JMP 134)): gatA (Q477H7), hisH (Q46WL6)
- Cupriavidus taiwanensis (strain DSM 17343 / BCRC 17206 / CCUG 44338 / CIP 107171 / LMG 19424 / R1) (Ralstonia taiwanensis (strain LMG 19424)): gatA (B2AG25)
- Cutibacterium acnes (strain DSM 16379 / KPA171202) (Propionibacterium acnes): gatA (Q6A8P5), hisH (Q6A8L2), pdxT (Q6A947), purQ (Q6A6B0)
- Cyanidioschyzon merolae (strain NIES-3377 / 10D) (Unicellular red alga): hisH (Q85FY4)
- Cyanidium caldarium (Red alga): hisH (Q9TLQ8)
- Cyanophora paradoxa: hisH (P48262)
- Cyanothece sp. (strain PCC 7425 / ATCC 29141): gatA (B8HY89), hisH (B8HUR1)
- Cytophaga hutchinsonii (strain ATCC 33406 / DSM 1761 / CIP 103989 / NBRC 15051 / NCIMB 9469 / D465): glsA (Q11UA6)
- Danio rerio (Zebrafish) (Brachydanio rerio): qrsl1 (F1QAJ4)
- Dechloromonas aromatica (strain RCB): gatA (Q47JV4), hisH (Q47AM1)
- Dehalococcoides mccartyi (strain ATCC BAA-2100 / JCM 16839 / KCTC 5957 / BAV1): gatA (A5FQ07), pdxT (A5FRL6)
- Dehalococcoides mccartyi (strain ATCC BAA-2266 / KCTC 15142 / 195) (Dehalococcoides ethenogenes (strain 195)): gatA (Q3Z6V3), hisH (Q3Z7F2), pdxT (Q3Z8V9), purQ (Q3Z9H5)
- Dehalococcoides mccartyi (strain CBDB1): gatA (Q3ZYM5), hisH (Q3ZY50), pdxT (Q3ZX06)
- Deinococcus deserti (strain DSM 17065 / CIP 109153 / LMG 22923 / VCD115): gatA (C1D1L2)
- Deinococcus geothermalis (strain DSM 11300 / CIP 105573 / AG-3a): gatA (Q1J0C2), pdxT (Q1IZC9), purQ (Q1J2B6)
- Deinococcus radiodurans (strain ATCC 13939 / DSM 20539 / JCM 16871 / CCUG 27074 / LMG 4051 / NBRC 15346 / NCIMB 9279 / VKM B-1422 / R1): gatA (Q9RTA9), hisH (Q9RX89), pdxT (Q9RUL8), purQ (Q9RXT3)
- Desulfatibacillum aliphaticivorans: gatA (B8FCK9)
- Desulfitobacterium hafniense (strain DSM 10664 / DCB-2): hisH (B8FP22), pdxT (B8FZR4)
- Desulfitobacterium hafniense (strain Y51): hisH (Q24QJ3), pdxT (Q24PK8)
- Desulforamulus reducens (strain ATCC BAA-1160 / DSM 100696 / MI-1) (Desulfotomaculum reducens): gatA (A4J6Z8), pdxT (A4J0G0)
- Desulforapulum autotrophicum (strain ATCC 43914 / DSM 3382 / VKM B-1955 / HRM2) (Desulfobacterium autotrophicum): gatA (C0QKZ5)
- Desulforudis audaxviator (strain MP104C): gatA (B1I3K2), pdxT (B1I158)
- Desulfosudis oleivorans (strain DSM 6200 / JCM 39069 / Hxd3) (Desulfococcus oleovorans): gatA (A8ZSP8)
- Desulfotalea psychrophila (strain LSv54 / DSM 12343): gatA (Q6AQK1)
- Desulfovibrio desulfuricans (strain ATCC 27774 / DSM 6949 / MB): gatA (B8J405), glsA (B8J1X3), hisH (B8J215)
- Dichelobacter nodosus (strain VCS1703A): gatA (A5EY31)
- Dictyoglomus thermophilum (strain ATCC 35947 / DSM 3960 / H-6-12): pdxT (B5YF84)
- Dictyoglomus turgidum (strain DSM 6724 / Z-1310): pdxT (B8E120)
- Dictyostelium discoideum (Social amoeba): gatA (Q54L63), pdx2 (Q54J48), pyr1-3 (P20054)
- Dinoroseobacter shibae (strain DSM 16493 / NCIMB 14021 / DFL 12): gatA (A8LJ23)
- Drosophila melanogaster (Fruit fly): GatA (Q9VE09), r (P05990)
- Drosophila pseudoobscura pseudoobscura (Fruit fly): GatA (Q29BT3)
- Ectopseudomonas mendocina (strain ymp) (Pseudomonas mendocina): gatA (A4XQK6), glsA (A4XNJ7)
- Ehrlichia canis (strain Jake): gatA (Q3YSB0)
- Ehrlichia chaffeensis (strain ATCC CRL-10679 / Arkansas): gatA (Q2GGC5)
- Ehrlichia ruminantium (strain Gardel): gatA (Q5FHN7)
- Ehrlichia ruminantium (strain Welgevonden): gatA (Q5HBG3)
- Ehrlichia sennetsu (strain ATCC VR-367 / Miyayama) (Neorickettsia sennetsu): gatA (Q2GEE7)
- Endomicrobium trichonymphae: gatA (B1GZD3)
- Enterobacter sp. (strain 638): glsA (A4WAF3)
- Enterococcus faecalis (strain ATCC 700802 / V583): gatA (Q837V3), purQ (Q833Y8)
- Eremothecium gossypii (strain ATCC 10895 / CBS 109.51 / FGSC 9923 / NRRL Y-1056) (Yeast) (Ashbya gossypii): HER2 (Q75D84)
- Escherichia coli (strain K12): glsA1 (P77454), glsA2 (P0A6W0), hisH (P60595)
- Escherichia coli O157:H7: glsA1 (Q8XD23), glsA2 (P0A6W2), hisH (P58237)
- Escherichia coli O6:H1 (strain CFT073 / ATCC 700928 / UPEC): glsA1 (Q8FK76), glsA2 (P0A6W1), hisH (P60596)
- Escherichia coli O81 (strain ED1a): glsA (B7MQK2)
- Exiguobacterium artemiae (strain DSM 17290 / CCUG 55495 / CIP 109462 / JCM 13490 / 255-15) (Exiguobacterium sibiricum): gatA (B1YM01), hisH (B1YL11), pdxT (B1YGC2), purQ (B1YJ04)
- Exiguobacterium sp. (strain ATCC BAA-1283 / AT1b): gatA (C4L690), glsA (C4L2C1), purQ (C4L298)
- Fervidobacterium nodosum (strain ATCC 35602 / DSM 5306 / Rt17-B1): pdxT (A7HNV0)
- Francisella philomiragia subsp. philomiragia (strain ATCC 25017 / CCUG 19701 / FSC 153 / O#319-036): gatA (B0TWN0), pdxT (B0TZ16)
- Francisella tularensis subsp. holarctica (strain FTNF002-00 / FTA): gatA (A7NEM1), pdxT (A7NDQ2)
- Francisella tularensis subsp. holarctica (strain LVS): gatA (Q2A1D8), pdxT (Q2A261)
- Francisella tularensis subsp. holarctica (strain OSU18): gatA (Q0BK40), pdxT (Q0BKT3)
- Francisella tularensis subsp. mediasiatica (strain FSC147): gatA (B2SEM6), pdxT (B2SDL4)
- Francisella tularensis subsp. novicida (strain ATCC 15482 / CCUG 33449 / U112): gatA (A0Q8I2), pdxT (A0Q5I2)
- Francisella tularensis subsp. tularensis (strain FSC 198): gatA (Q14K49), pdxT (Q14IU7)
- Francisella tularensis subsp. tularensis (strain SCHU S4 / Schu 4): gatA (Q5NIP6), pdxT (Q5NHE5)
- Francisella tularensis subsp. tularensis (strain WY96-3418): gatA (A4IVY3), pdxT (A4IZB4)
- Frankia alni (strain DSM 45986 / CECT 9034 / ACN14a): pdxT (Q0RNV0)
- Frankia casuarinae (strain DSM 45818 / CECT 9043 / HFP020203 / CcI3): gatA (Q2J6U6), pdxT (Q2JD98), purQ (Q2J4N0)
- Fusarium vanettenii (strain ATCC MYA-4622 / CBS 123669 / FGSC 9596 / NRRL 45880 / 77-13-4) (Fusarium solani subsp. pisi): NECHADRAFT_104567 (C7YSE7)
- Fusobacterium nucleatum subsp. nucleatum (strain ATCC 25586 / DSM 15643 / BCRC 10681 / CIP 101130 / JCM 8532 / KCTC 2640 / LMG 13131 / VPI 4355): gatA (Q8R679), glsA (Q8RDV3)
- Gallus gallus (Chicken): ASNS (Q5ZJU3)
- Geobacillus kaustophilus (strain HTA426): gatA (Q5L3B3), glsA (Q5KY26), hisH (Q5KVC8), pdxT (Q5L3Y1), purQ (Q5L3D3)
- Geobacillus sp. (strain WCH70): gatA (C5D4K6), hisH (C5D7P0), pdxT (C5D338), purQ (C5D4H9)
- Geobacillus stearothermophilus (Bacillus stearothermophilus): gatA (Q93LE2), pdxT (P83813)
- Geobacillus thermodenitrificans (strain NG80-2): gatA (A4IJZ2), glsA (A4IPX2), hisH (A4ISR4), pdxT (A4IJ95), purQ (A4IJX2)
- Geobacter metallireducens (strain ATCC 53774 / DSM 7210 / GS-15): gatA (Q39ZK0), hisH (Q39YP4)
- Geobacter sp. (strain M21): gatA (C6E6Z2)
- Geobacter sulfurreducens (strain ATCC 51573 / DSM 12127 / PCA): gatA (Q746Y7), hisH (P60599)
- Geotalea daltonii (strain DSM 22248 / JCM 15807 / FRC-32) (Geobacter daltonii): gatA (B9LZ18)
- Geotalea uraniireducens (strain Rf4) (Geobacter uraniireducens): gatA (A5G9J9)
- Gillisella ampelina (strain ATCC BAA-846 / DSM 112012 / S4) (Agrobacterium vitis): gatA (B9JVJ1)
- Gloeobacter violaceus (strain ATCC 29082 / PCC 7421): gatA (Q7NKF0), hisH (Q7NNK4), purQ (Q7NL01)
- Gloeothece citriformis (strain PCC 7424) (Cyanothece sp. (strain PCC 7424)): gatA (B7KLL5), hisH (B7KGN3)
- Gluconobacter oxydans (strain 621H) (Gluconobacter suboxydans): gatA (Q5FND3), glsA (Q5FP94), hisH (Q5FTN5), purQ (Q5FNL1)
- Granulibacter bethesdensis (strain ATCC BAA-1260 / CGDNIH1): gatA (Q0BTK2), hisH (Q0BPX1)
- Haemophilus ducreyi (strain 35000HP / ATCC 700724): pdxT (Q7VL87)
- Haemophilus influenzae (strain 86-028NP): hisH (Q4QN71), pdxT (Q4QJU4)
- Haemophilus influenzae (strain ATCC 51907 / DSM 11121 / KW20 / Rd): hisH (P44340), pdxT (P45294)
- Haemophilus influenzae (strain PittEE): pdxT (A5UBN1)
- Haemophilus influenzae (strain PittGG): pdxT (A5UF87)
- Hahella chejuensis (strain KCTC 2396): gatA (Q2SBG5), glsA (Q2S6X2)
- Halalkalibacterium halodurans (strain ATCC BAA-125 / DSM 18197 / FERM 7344 / JCM 9153 / C-125) (Bacillus halodurans): gatA (Q9Z9W9), glsA1 (Q9K9L8), glsA2 (Q9K9D1), hisH (Q9K6Z4), pdxT (Q9KGN5), purQ (Q9KF58)
- Haloarcula marismortui (strain ATCC 43049 / DSM 3752 / JCM 8966 / VKM B-1809) (Halobacterium marismortui): gatA (Q5V2G6), hisH (Q5UYV3), pdxT (Q5UZW7)
- Halobacterium salinarum (strain ATCC 29341 / DSM 671 / R1): pdxT (B0R879)
- Halobacterium salinarum (strain ATCC 700922 / JCM 11081 / NRC-1) (Halobacterium halobium): gatA (Q9HR43), hisH (Q9HNI6), pdxT (Q9HMD2), purQ (Q9HNU2)
- Haloquadratum walsbyi (strain DSM 16790 / HBSQ001): pdxT (Q18KL6), purQ (Q18FM4)
- Halorhodospira halophila (strain DSM 244 / SL1) (Ectothiorhodospira halophila (strain DSM 244 / SL1)): gatA (A1WVR7)
- Halorubrum lacusprofundi (strain ATCC 49239 / DSM 5036 / JCM 8891 / ACAM 34): pdxT (B9LSC8)
- Halothermothrix orenii (strain H 168 / OCM 544 / DSM 9562): gatA (B8D125)
- Helicobacter acinonychis (strain Sheeba): gatA (Q17WM2)
- Helicobacter hepaticus (strain ATCC 51449 / 3B1): gatA (Q7VIA7), hisH (Q7VIW9), purQ (Q7VFQ4)
- Helicobacter pylori (strain ATCC 700392 / 26695) (Campylobacter pylori): gatA (P56114)
- Helicobacter pylori (strain DSM 105292 / G27): gatA (B5Z7J5)
- Helicobacter pylori (strain HPAG1): gatA (Q1CT39)
- Helicobacter pylori (strain J99 / ATCC 700824) (Campylobacter pylori J99): gatA (Q9ZL13)
- Helicobacter pylori (strain P12): gatA (B6JM61)
- Helicobacter pylori (strain Shi470): gatA (B2USZ8)
- Heliobacterium modesticaldum (strain ATCC 51547 / Ice1): gatA (B0TDK7)
- Herminiimonas arsenicoxydans: gatA (A4G1L4)
- Herpetosiphon aurantiacus (strain ATCC 23779 / DSM 785 / 114-95): hisH (A9B5I2), pdxT (A9B890)
- Homo sapiens (Human): ASNS (P08243), QRSL1 (Q9H0R6), GLS (O94925), GLS2 (Q9UI32), CAD (P27708)
- Hydrogenovibrio crunogenus (strain DSM 25203 / XCL-2) (Thiomicrospira crunogena): gatA (Q31F53), hisH (Q31E66)
- Hyperthermus butylicus (strain DSM 5456 / JCM 9403 / PLM1-5): pdxT (A2BLL6)
- Hyphomonas neptunium (strain ATCC 15444): gatA (Q0BZV5)
- Idiomarina loihiensis (strain ATCC BAA-735 / DSM 15497 / L2-TR): hisH (Q5QWQ7)
- Ignicoccus hospitalis (strain KIN4/I / DSM 18386 / JCM 14125): pdxT (A8A8T7)
- Ixodes scapularis (Black-legged tick) (Deer tick): gatA (B7PDC5)
- Jannaschia sp. (strain CCS1): gatA (Q28T24), purQ (Q28PA2)
- Janthinobacterium sp. (strain Marseille) (Minibacterium massiliensis): gatA (A6SUD7)
- Kineococcus radiotolerans (strain ATCC BAA-149 / DSM 14245 / SRS30216): gatA (A6W7L7), pdxT (A6WCI3)
- Klebsiella pneumoniae subsp. pneumoniae (strain ATCC 700721 / MGH 78578): glsA (A6T8Z6)
- Klebsiella variicola (strain 342) (Klebsiella pneumoniae): glsA (B5XQU9)
- Korarchaeum cryptofilum (strain OPF8): pdxT (B1L4Z3)
- Koribacter versatilis (strain Ellin345): gatA (Q1IUE4), pdxT (Q1IQH8), purQ (Q1IPG4)
- Kosmotoga olearia (strain ATCC BAA-1733 / DSM 21960 / TBF 19.5.1): pdxT (C5CG73)
- Lachnoclostridium phytofermentans (strain ATCC 700394 / DSM 18823 / ISDg) (Clostridium phytofermentans): gatA (A9KJ26)
- Lachnospira eligens (strain ATCC 27750 / DSM 3376 / VPI C15-48 / C15-B4) (Eubacterium eligens): gatA (C4Z3J4)
- Lacticaseibacillus casei (Lactobacillus casei): purQ (P35851)
- Lacticaseibacillus casei (strain BL23) (Lactobacillus casei): gatA (B3WD57), hisH (B3WED3), purQ (B3WF98)
- Lacticaseibacillus paracasei (strain ATCC 334 / BCRC 17002 / CCUG 31169 / CIP 107868 / KCTC 3260 / NRRL B-441) (Lactobacillus paracasei): gatA (Q03AC0), hisH (Q039B3), purQ (Q037U8)
- Lactiplantibacillus plantarum (strain ATCC BAA-793 / NCIMB 8826 / WCFS1) (Lactobacillus plantarum): gatA (Q88XP7), hisH (Q88UE1), purQ (Q88U24)
- Lactobacillus acidophilus (strain ATCC 700396 / NCK56 / N2 / NCFM): gatA (Q5FLL1), purQ (Q5FIV0)
- Lactobacillus delbrueckii subsp. bulgaricus (strain ATCC 11842 / DSM 20081 / BCRC 10696 / JCM 1002 / NBRC 13953 / NCIMB 11778 / NCTC 12712 / WDCM 00102 / Lb 14): gatA (Q1GBF4), purQ (Q1G9F7)
- Lactobacillus delbrueckii subsp. bulgaricus (strain ATCC BAA-365 / Lb-18): gatA (Q04BV7)
- Lactobacillus gasseri (strain ATCC 33323 / DSM 20243 / BCRC 14619 / CIP 102991 / JCM 1131 / KCTC 3163 / NCIMB 11718 / NCTC 13722 / AM63): gatA (Q041K5)
- Lactobacillus helveticus (strain DPC 4571): gatA (A8YTZ6)
- Lactobacillus johnsonii (strain CNCM I-12250 / La1 / NCC 533): gatA (Q74I52)
- Lactococcus lactis subsp. cremoris (Streptococcus cremoris): purQ (Q9ZB07)
- Lactococcus lactis subsp. cremoris (strain MG1363): gatA (A2RHP5)
- Lactococcus lactis subsp. cremoris (strain SK11): gatA (Q032T3)
- Lactococcus lactis subsp. lactis (strain IL1403) (Streptococcus lactis): gatA (Q9CJ43), hisH (Q02132), purQ (Q9CFE7)
- Latilactobacillus sakei subsp. sakei (strain 23K) (Lactobacillus sakei subsp. sakei): gatA (Q38VC9), purQ (Q38XW8)
- Lawsonia intracellularis (strain PHE/MN1-00): gatA (Q1MPY8)
- Legionella pneumophila: hisH (Q9RDX3)
- Legionella pneumophila (strain Corby): gatA (A5ICP2), glsA (A5IAB4)
- Legionella pneumophila (strain Lens): gatA (Q5WVW0), glsA (Q5WZT6), hisH1 (Q5WYE9), hisH2 (Q5WX94)
- Legionella pneumophila (strain Paris): gatA (Q5X4H5), glsA (Q5X8E2), hisH1 (Q5X6Z7), hisH2 (Q5X5X2)
- Legionella pneumophila subsp. pneumophila (strain Philadelphia 1 / ATCC 33152 / DSM 7513): gatA (Q5ZUQ7), glsA (Q5ZYX0), hisH1 (Q5ZXI1), hisH2 (Q5ZW90)
- Leifsonia xyli subsp. xyli (strain CTCB07): gatA (Q6AEE8), hisH (Q6AE14), pdxT (Q6AFB8), purQ (Q6ACD4)
- Leptospira biflexa serovar Patoc (strain Patoc 1 / ATCC 23582 / Paris): gatA (B0SRP1)
- Leptospira biflexa serovar Patoc (strain Patoc 1 / Ames): gatA (B0S8V3)
- Leptospira borgpetersenii: hisH (Q9ZGM1)
- Leptospira borgpetersenii serovar Hardjo-bovis (strain JB197): gatA (Q04SA5)
- Leptospira borgpetersenii serovar Hardjo-bovis (strain L550): gatA (Q050D1)
- Leptospira interrogans: hisH (Q9S4H8)
- Leptospira interrogans serogroup Icterohaemorrhagiae serovar Lai (strain 56601): gatA (Q8F3A1), hisH (P59118), purQ (Q8F0I2)
- Leptospira interrogans serogroup Icterohaemorrhagiae serovar copenhageni (strain Fiocruz L1-130): gatA (Q72SC3), hisH (P61780), purQ (Q72UH6)
- Levilactobacillus brevis (strain ATCC 367 / BCRC 12310 / CIP 105137 / JCM 1170 / LMG 11437 / NCIMB 947 / NCTC 947) (Lactobacillus brevis): gatA (Q03Q16)
- Ligilactobacillus salivarius (strain UCC118) (Lactobacillus salivarius): gatA (Q1WSH9), purQ (Q1WU60)
- Limosilactobacillus fermentum (strain NBRC 3956 / LMG 18251) (Lactobacillus fermentum): gatA (B2GDS6), purQ (B2GF73)
- Limosilactobacillus reuteri (strain DSM 20016) (Lactobacillus reuteri): gatA (A5VLG3), purQ (A5VHT7)
- Limosilactobacillus reuteri subsp. reuteri (strain JCM 1112) (Lactobacillus reuteri): gatA (B2G8T6), purQ (B2G5B7)
- Listeria innocua serovar 6a (strain ATCC BAA-680 / CLIP 11262): gatA (Q92AQ3), hisH (Q92E86), pdxT (Q929R8), purQ (Q92AN8)
- Listeria monocytogenes serotype 4a (strain HCC23): gatA (B8DFG8), hisH (B8DA60), pdxT (B8DH16), purQ (B8DDY7)
- Listeria monocytogenes serotype 4b (strain CLIP80459): gatA (C1KW54), hisH (C1L0J4), pdxT (C1KX54), purQ (C1KW69)
- Listeria monocytogenes serotype 4b (strain F2365): gatA (Q71YR3), hisH (Q722Y5), pdxT (Q71XR2), purQ (Q71YP8)
- Listeria monocytogenes serovar 1/2a (strain ATCC BAA-679 / EGD-e): gatA (Q8Y6D2), hisH (Q8Y9G3), pdxT (Q8Y5G1), purQ (Q8Y6C0)
- Listeria welshimeri serovar 6b (strain ATCC 35897 / DSM 20650 / CCUG 15529 / CIP 8149 / NCTC 11857 / SLCC 5334 / V8): gatA (A0AJK8), hisH (A0AG17), pdxT (A0AKK9), purQ (A0AJM4)
- Lysinibacillus sphaericus (strain C3-41): gatA (B1HTW9), purQ (B1HTV3)
- Macaca fascicularis (Crab-eating macaque) (Cynomolgus monkey): QRSL1 (Q4R7R9)
- Macrococcoides caseolyticum (strain JCSC5402) (Macrococcus caseolyticus): gatA (B9E826)
- Magnetococcus marinus (strain ATCC BAA-1437 / JCM 17883 / MC-1): gatA (A0L5G0)
- Mannheimia succiniciproducens (strain KCTC 0769BP / MBEL55E): hisH (Q65RB8)
- Maricaulis maris (strain MCS10) (Caulobacter maris): gatA (Q0ANY9)
- Maridesulfovibrio salexigens (strain ATCC 14822 / DSM 2638 / NCIMB 8403 / VKM B-1763) (Desulfovibrio salexigens): gatA (C6BSE9), hisH (C6C1X6)
